RNF103 (Homo sapiens): relations recorded in Comparative Toxicogenomics Database
Pathway Commons computed the links between genes from records about chemicals. Many just mean that two genes share a chemical or a treatment in the cited papers.

RNF103 has its expression controlled by PPARA [PMID 19710929].
RNF103 is affected by 17beta-hydroxy-5alpha-androstan-3-one [PMID 29581250]; CGP 52608 [PMID 28238834]; Copper [PMID 20971185]; N(alpha)-methyl-L-tryptophan [PMID 31054353]; Silver [PMID 26014281, 26551752]; acrolein [PMID 32699268]; acrylamide [PMID 32763439]; aflatoxin B1 [PMID 27153756]; all-trans-retinoic acid [PMID 23724009]; alpha-pinene [PMID 32699268]; benzo[a]pyrene [PMID 20106945, 21632981, 27901495]; benzo[a]pyrene diol epoxide I [PMID 20382639]; calcitriol [PMID 21592394]; cobalt dichloride [PMID 19320972]; copper(II) sulfate [PMID 19549813]; crocidolite asbestos [PMID 18687144]; doxorubicin [PMID 29803840]; fulvestrant [PMID 31601247]; leflunomide [PMID 28988120]; ozone [PMID 32699268, 35430440]; phenobarbital [PMID 19159669, 23091169]; pirinixic acid [PMID 19710929]; silicon dioxide [PMID 25895662]; sodium arsenite [PMID 29301061]; temozolomide [PMID 31758290].
RNF103 is affected by testosterone [PMID 21592394, 33359661]; urethane [PMID 28818685]; volatile organic compound [PMID 32699268].
RNF103 is in a complex with RORA.